CMPK2 (Homo sapiens): relations recorded in HumanCyc
These relations were computed from reaction records, so a cited paper may support only one of the underlying steps.

CMPK2 catalyses a step that follows the step catalysed by ADPRM; CANT1; CDIPT [PMID 8110188, 9407135]; CEPT1 [PMID 226153, 8244986, 10191259]; CHPT1; CRLS1 [PMID 16457353]; DCTPP1; DPAGT1; ENTPD1 [PMID 8955160]; NUDT14; PGS1; PPCS [PMID 11923312]; SELENOI [PMID 17132865]; ST3GAL1; ST3GAL2 [PMID 8920913, 12716912]; ST3GAL3 [PMID 1606358, 8333853, 22735313, 35508452]; ST3GAL4 [PMID 7901202]; ST3GAL5 [PMID 3064817, 9822625, 16934889]; ST3GAL6 [PMID 10206952]; ST6GAL1 [PMID 849932, 4723915, 35508452]; ST6GAL2; ST6GALNAC2; ST6GALNAC3; ST6GALNAC4 [PMID 11062056]; ST6GALNAC5.
CMPK2 catalyses a step that follows the step catalysed by ST6GALNAC6 [PMID 35508452]; ST8SIA1 [PMID 1606358, 7937974, 8058740, 8195250, 8631981, 8706663]; ST8SIA2; ST8SIA3; UCK1 [PMID 11306702]; UCK2 [PMID 11306702]; UCKL1.